Organism: Escherichia coli K-12 MG1655
EC: 2.1.1.33
General function: Involved in tRNA (guanine-N7-)-methyltransferase activity
Specific function: Catalyzes the formation of N(7)-methylguanine at position 46 (m7G46) in tRNA

## Metabolites
S-Adenosylhomocysteine

## Gene Ontology
Function: catalytic activity; methyltransferase activity; RNA methyltransferase activity; transferase activity; transferase activity, transferring one-carbon groups; tRNA (guanine) methyltransferase activity; tRNA (guanine-N7-)-methyltransferase activity; tRNA methyltransferase activity
Process: cellular macromolecule metabolic process; macromolecule metabolic process; metabolic process; ncRNA metabolic process; RNA metabolic process; tRNA metabolic process; tRNA modification; tRNA processing

## References
PMID 9278503, PMID 12730187, PMID 16738553, PMID 15789416, PMID 2001994

Protein: tRNA (guanine-N(7)-)-methyltransferase (trmB, b2960, UniProt P0A8I5); also called tRNA(m7G46)-methyltransferase